Data on one enzyme class from the literature (BRENDA)

Baer, P.; Rabe, P.; Citron, C.; De Oliveira Mann, C.; Kaufmann, N.; Groll, M.; Dickschat, J. Hedycaryol synthase in complex with nerolidol reveals terpene cyclase mechanism (2014), ChemBioChem, 15, 213-216 .
Organisms: Kitasatospora setae, Kitasatospora setae DSM 43861
Natural substrates and products: (2E,6E)-farnesyl diphosphate + H2O -> (2Z,6E)-hedycaryol + diphosphate [Kitasatospora setae, Kitasatospora setae DSM 43861]
Substrates and products: no substrates: geranyl diphosphate, (2Z,6E)-farnesyl diphosphate, (2E,6E,10E)-geranygeranyl diphosphate and (2Z,6E)-2-fluorofarnesyl diphosphate [Kitasatospora setae, Kitasatospora setae DSM 43861]
pH optimum: 8.5 (assay at) [Kitasatospora setae]
Thermal stability: 41 °C (two-step transition, melting temperatures of 41°C and 49°C) [Kitasatospora setae]; 49 °C (two-step transition, melting temperatures of 41°C and 49°C) [Kitasatospora setae]; 52 °C (melting temperature in presence of 2-fluorofarnesyl diphosphate) [Kitasatospora setae]
Crystal structure: structure in complex with nerolidol shows the key carbonyl oxygen of Val179, a highly conserved helix break (G1/2) and its corresponding helix dipole acting in . stabilisation of the carbocation at the substrate's C1 position and catalyzing 1,10 ring closure, thereby exclusively generating the anti-Markovnikov product [Kitasatospora setae]

Enzyme: EC 4.2.3.187: (2Z,6E)-hedycaryol synthase.
Baer 2014, Protein: KSE_00200t (E4MYY0) [Kitasatospora setae, Kitasatospora setae DSM 43861]
Baer 2014, Names used: HCS [Kitasatospora setae]; KSE_00200t [Kitasatospora setae]